One subsystem of Taffi2014 - Extension of metabolic reconstruction of Pseudomonas putida KT2440 with aerobic pathway of PCBs degradation (BioModels MODEL1407250000), a genome-scale metabolic model of Pseudomonas putida: 9 reactions and 45 genes.

1. ATP synthase (four protons for one ATP) (periplasm), EC 3.6.3.14
   ADP [cytoplasm] + 4 H+ [periplasm] + Phosphate [cytoplasm] <-> ATP [cytoplasm] + H2O [cytoplasm] + 3 H+ [cytoplasm]
   Genes: PP_5418 and PP_5415 and PP_5413 and PP_5419 and PP_5417 and PP_5412 and PP_5416 and PP_5414
   Evidence: PMID 12534463

2. cytochrome oxidase bd (ubiquinol-8: 2 protons) (periplasm)
   2 H+ [cytoplasm] + 0.5 O2 [cytoplasm] + Ubiquinol-8 [cytoplasm] -> H2O [cytoplasm] + 2 H+ [periplasm] + Ubiquinone-8 [cytoplasm]
   Genes: PP_4651 and PP_4650

3. cytochrome oxidase bo3 (ubiquinol-8: 4 protons) (periplasm)
   4 H+ [cytoplasm] + 0.5 O2 [cytoplasm] + Ubiquinol-8 [cytoplasm] -> H2O [cytoplasm] + 4 H+ [periplasm] + Ubiquinone-8 [cytoplasm]
   Genes: PP_0814 and PP_0815 and PP_0812 and PP_0813
   Evidence: PMID 12081947

4. NADH dehydrogenase (ubiquinone-8 & 3 protons) (periplasm), EC 1.6.5.3
   4 H+ [cytoplasm] + NADH [cytoplasm] + Ubiquinone-8 [cytoplasm] -> 3 H+ [periplasm] + NAD+ [cytoplasm] + Ubiquinol-8 [cytoplasm]
   Genes: PP_4131 and PP_4120 and PP_4126 and PP_4122 and PP_4123 and PP_4130 and PP_4119 and PP_4128 and PP_4125 and PP_4121 and PP_4127 and PP_4124 and PP_4129
   Evidence: PMID 9593856, 12534463

5. NADH dehydrogenase (ubiquinone-8 ), EC 1.6.5.3
   H+ + NADH + Ubiquinone-8 -> NAD+ + Ubiquinol-8  (cytoplasm)
   Genes: PP_0626
   Evidence: PMID 9593856, 12534463

6. inorganic diphosphatase, EC 3.6.1.1
   H2O + Diphosphate -> H+ + 2 Phosphate  (cytoplasm)
   Genes: PP_0538
   Evidence: PMID 12534463

7. polyphosphate kinase, EC 2.7.4.1
   ATP + Diphosphate <-> ADP + Inorganic triphosphate  (cytoplasm)
   Genes: PP_5217
   Evidence: PMID 12879217

8. ubiquinol---cytochrome-c reductase, EC 1.10.2.2
   2 Ferricytochrome c [cytoplasm] + 2 H+ [cytoplasm] + Ubiquinol-8 [cytoplasm] -> 2 Ferrocytochrome c [cytoplasm] + 2 H+ [periplasm] + Ubiquinone-8 [cytoplasm]
   Genes: PP_1317 and PP_1319 and PP_1318
   Evidence: PMID 12534463

9. cytochrome-c oxidase (2 protons), EC 1.9.3.1
   2 Ferrocytochrome c + 0.5 O2 -> 2 Ferricytochrome c + H2O  (cytoplasm)
   Genes: (PP_4255 and PP_4257 and PP_4256 and PP_4258) or (PP_0105 and PP_0106 and PP_0104 and PP_0103) or (PP_4252 and PP_4253 and PP_4250 and PP_4251)

Subsystem: Oxidative Phosphorylation